Arl1: innate immunity interactions
Curated in InnateDB. Organism: Mus musculus.

Eed physically associates with Arl1 (physical association). coimmunoprecipitation, stem cell, embryo, PMID 24457600